Pathway figure: Making Traditional Japanese Distilled Liquor, Shochu and Awamori, and the Contribution of White and Black Koji Fungi
Paper: Making Traditional Japanese Distilled Liquor, Shochu and Awamori, and the Contribution of White and Black Koji Fungi. Kei Hayashi, et al. J Fungi (Basel). 2021 Jul;7(7):517. PMC8306306, F2

Caption: Metabolic map of citric acid synthesis in Aspergillus luchuensis mut. kawachii. Glycolysis, pentose phosphate pathway, trehalose synthesis pathway, glycerol synthesis pathway, and tricarboxylic acid (TCA) cycle are depicted []. Different colored arrows and metabolites indicate upregulated, downregulated, or not significantly changed gene expression and metabolite levels as a consequence of lowering the temperature during koji making [].
